COQ5 (Homo sapiens): relations recorded in Comparative Toxicogenomics Database
This database curates links between chemicals and genes. Its gene-to-gene pairs are inferred by rule, often only because both genes are linked to the same chemical, so the cited papers may not show a direct effect.

COQ5 has its state changed by AQP7 [PMID 11972053, 32406909]; AQP9 [PMID 11972053, 19341753, 32406909]; AS3MT [PMID 28537708, 32406909]; CTSL [PMID 23968587, 32406909]; GSTO1 [PMID 16930657, 32406909]; PNP [PMID 12928150, 19248796, 32406909]; SLCO1B1 [PMID 16479312, 32406909].
COQ5 is affected by (-)-epigallocatechin 3-gallate [PMID 22079256]; Lactic Acid [PMID 30851411]; N(alpha)-methyl-L-tryptophan [PMID 31054353]; T-2 toxin [PMID 31863870]; aflatoxin B1 [PMID 22100608]; arsenite(3-) [PMID 32406909]; butan-1-ol [PMID 29432896]; carbonyl cyanide p-trifluoromethoxyphenylhydrazone [PMID 21308897]; copper(II) sulfate [PMID 19549813]; cyclosporin A [PMID 20106945, 25562108]; dicrotophos [PMID 28302478]; ethanol [PMID 29432896]; hydrogen peroxide [PMID 20044591, 21308897]; isobutanol [PMID 29432896]; paracetamol [PMID 25704631, 29067470, 33387578]; perfluorooctanoic acid [PMID 26879310]; picoxystrobin [PMID 33512557]; potassium chromate [PMID 22079256]; silicon dioxide [PMID 34973136]; urethane [PMID 28818685]; valproic acid [PMID 17963808, 23179753, 25979313, 29154799].
COQ5 is in a complex with G3BP1.